# GTP cyclohydrolase II (RIB1, UniProt P38066)

Organism: Saccharomyces cerevisiae S288C
EC: 3.5.4.25

## Function
Catalyzes the conversion of GTP to 2,5-diamino-6-ribosylamino-4(3H)-pyrimidinone 5'-phosphate (DARP), formate and pyrophosphate.

## Reactions catalysed
Guanosine triphosphate + 3 Water => Formic acid + Pyrophosphate + 2,5-Diamino-6-(1-D-ribosylamino)pyrimidin-4(3H)-one 5'-phosphate